Organism: Escherichia coli K-12 MG1655
Source: EcoCyc 27.1

Reaction steps:
1. (2E,6E)-farnesyl diphosphate + 5 isopentenyl diphosphate => all-trans-octaprenyl diphosphate + 5 diphosphate (EC 2.5.1.90)
   enzyme: all-trans-octaprenyl-diphosphate synthase, encoded by ispB (b3187); cofactors: Mg2+; Km isopentenyl diphosphate 4 µM, (2E,6E)-farnesyl diphosphate 1.5 µM; kcat (2E,6E)-farnesyl diphosphate 2 /s; evidence: experimental, PMID 11825609, 3519603. Note: The enzymatic reaction was stated to be irreversible, although this was not experimentally demonstrated [PMID 11825609].

Genes (1): ispB

Pathway name: octaprenyl diphosphate biosynthesis

Identifier: PWY-5783
Pathway class: All-trans Polyprenyl Diphosphate Biosynthesis
Part of: superpathway of ubiquinol-8 biosynthesis (early decarboxylation); polyisoprenoid biosynthesis (E. coli); superpathway of menaquinol-8 biosynthesis I
Linked pathways: all-trans-octaprenyl diphosphate -> ubiquinol-8 biosynthesis (early decarboxylation) -> demethylmenaquinol-8 biosynthesis I; (2E,6E)-farnesyl diphosphate -> trans, trans-farnesyl diphosphate biosynthesis; isopentenyl diphosphate -> methylerythritol phosphate pathway I
Evidence: experimental
References: PMID 11583838

Summary:
General Background

In all kingdoms of life the sequential addition of isoprenoid units to (2E,6E)-farnesyl diphosphate is performed by polyprenyl diphosphate synthase enzymes. Additional isoprenoid units are added to a maximal length that is determined by each specific enzyme. Most organisms generate polyprenyl chains of predominantly one length. Once completed, the polyprenyl chain is incorporated into other molecules such as quinones. The enzyme that attaches the polyprenyl chain to the quinone precursor molecule does not have a preference for a particular length. Thus, the length of the polyprenyl chain in the mature quinone is determined by the predominant polyprenyl diphosphate synthase enzyme of the organism.

In most organisms there is one predominant type of quinone with a specific polyprenyl chain length. However, they also have minor amounts of quinones with a different polyprenyl chain length. Quinones containing chains of eight prenyl units are found in all kingdoms of life. They are particularly common among the Archaea and the Enterobacteriaceae.

About This Pathway

In Escherichia coli K-12 the initial addition of two isoprenyl units to form (2E,6E)-farnesyl diphosphate (FPP) is catalyzed by geranyl diphosphate/farnesyl diphosphate synthase, encoded by gene ispA as shown in pathway trans, trans-farnesyl diphosphate biosynthesis. Additional isoprenoid units are added sequentially to a maximal length of 8 units by all-trans-octaprenyl-diphosphate synthase, encoded by gene ispB to produce all-trans-octaprenyl diphosphate, as shown in this pathway [PMID 11108713]. The latter compound constitutes tthe side chain of the three major isoprenoid quinones, ubiquinone, demethylmenaquinone, and menaquinone. These quinones function as electron carriers within the cytoplasmic membrane. Each is required for respiration using different, but overlapping subsets of final electron acceptors (see pathways ubiquinol-8 biosynthesis (early decarboxylation) demethylmenaquinol-8 biosynthesis I and menaquinol-8 biosynthesis). 

Reviews: [PMID 11583838], [PMID 7022156], and Meganathan, R. and O. Kwon (2009) "Biosynthesis of Menaquinone (Vitamin K2) and Ubiquinone (Coenzyme Q)" EcoSal 3.6.3.3
